Organism: Homo sapiens

Subunits:
Histone deacetylase 2 (HDAC2, UniProt Q92769), EC 3.5.1.98. Forms transcriptional repressor complexes by associating with MAD, SIN3, YY1 and N-COR. Interacts in the late S-phase of DNA-replication with DNMT1 in the other transcriptional repressor complex composed of DNMT1, DMAP1, PCNA, CAF1. Deacetylates TSHZ3 and regulates its transcriptional repressor activity
Nuclear receptor corepressor 2 (NCOR2, UniProt Q9Y618). Mediates the transcriptional repression activity of some nuclear receptors by promoting chromatin condensation, thus preventing access of the basal transcription. Isoform 1 and isoform 5 have different affinities for different nuclear receptors
Paired amphipathic helix protein Sin3a (SIN3A, UniProt Q96ST3). Acts as a transcriptional repressor. Corepressor for REST. Interacts with MXI1 to repress MYC responsive genes and antagonize MYC oncogenic activities. Also interacts with MXD1-MAX heterodimers to repress transcription by tethering SIN3A to DNA. Acts cooperatively with OGT to repress transcription in parallel with histone deacetylation. Involved in he control of the circadian rhythms. Required for the transcriptional repression of circadian target genes, such as PER1, mediated by the large PER complex through histone deacetylation.
Paired amphipathic helix protein Sin3b (SIN3B, UniProt O75182). Acts as a transcriptional repressor. Interacts with MXI1 to repress MYC responsive genes and antagonize MYC oncogenic activities. Interacts with MAD-MAX heterodimers by binding to MAD. The heterodimer then represses transcription by tethering SIN3B to DNA. Also forms a complex with FOXK1 which represses transcription (By similarity).

Enzyme or complex: NCOR-SIN3-RPD3 complex